Reaction: trans,trans-Farnesyl diphosphate <-> Diphosphate + beta-Farnesene (SABIO-RK)

Mentha piperita: beta-farnesene synthase (EC 4.2.3.47), O48935. Source: Cloning and functional characterisation of a cis-muuroladiene synthase from black peppermint (Menthaxpiperita) and direct evidence for a chemotype unable to synthesise farnesene (PMID 16083926).
  - trans,trans-Farnesyl diphosphate => Diphosphate + beta-Farnesene; tissue leaf; cofactor Mg2+
  values for mutant I471L/L531S, pH 7.2, 27.0 °C: Km(trans,trans-Farnesyl diphosphate) 9.8e-07 M, kcat(trans,trans-Farnesyl diphosphate) 0.1 s^-1